Reaction: gamma-L-glutamyl-L-glutamyl-[beta-tubulin] + ATP + L-glutamate = L-glutamyl-gamma-L-glutamyl-L-glutamyl-[beta-tubulin] + ADP + phosphate
Not balanced or not checked.

The same reaction in each source database:
- Rhea: gamma-L-glutamyl-L-glutamyl-[beta-tubulin] + L-glutamate + ATP = L-glutamyl-gamma-L-glutamyl-L-glutamyl-[beta-tubulin] + ADP + phosphate + H(+)

Names: beta-tubulin-glutamate ligase
EC numbers: 6.3.2.62 (beta-tubulin-glutamate ligase)
Source identifiers: Rhea 69204
MetaNetX MNXR201226
